Curated chemical-gene interactions, Comparative Toxicogenomics Database
Organism: Oryzias latipes

Effects on cell and tissue processes:
- [bisphenol A affects uridine metabolic process] which results in increased abundance of the compound, in Ovary (PMID 37581432)

Compound: Uridine (MeSH D014529)
